RHEA:46548: sphingolipid 10-desaturase

Enzyme classification: EC 1.14.19.19, sphingolipid 10-desaturase
Equation: a (4E,8E)-4-sphinga-4,8-dienine ceramide + 2 Fe(II)-[cytochrome b5] + O2 + 2 H(+) = an N-acyl-(4E,8E,10E)-sphingatrienine + 2 Fe(III)-[cytochrome b5] + 2 H2O
Left side:
- a (4E,8E)-4-sphinga-4,8-dienine ceramide [N-acyl-(4E,8E)-sphinga-4,8-dienine]: CHEBI:85953; formula C19H34NO3R, charge 0; SMILES *C(=O)N[C@@H](CO)[C@H](O)/C=C/CC/C=C/CCCCCCCCC
- O2 [dioxygen]: CHEBI:15379; formula O2, charge 0; SMILES O=O
- 2 x Fe(II)-[cytochrome b5]: GENERIC:10438; reactive part Fe(2+) (CHEBI:29033)
- 2 x H(+) [hydron]: CHEBI:15378; formula H, charge 1; SMILES [H+]
Right side:
- an N-acyl-(4E,8E,10E)-sphingatrienine [N-acyl-(4E,8E,10E)-sphinga-4,8,10-trienine]: CHEBI:86294; formula C19H32NO3R, charge 0; SMILES *C(=O)N[C@@H](CO)[C@H](O)/C=C/CC/C=C/C=C/CCCCCCC
- 2 x Fe(III)-[cytochrome b5]: GENERIC:10439; reactive part Fe(3+) (CHEBI:29034)
- 2 x H2O [water]: CHEBI:15377; formula H2O, charge 0; SMILES O
Reaction SMILES (left to right): *C(=O)N[C@@H](CO)[C@H](O)/C=C/CC/C=C/CCCCCCCCC.[Fe+2].[Fe+2].O=O.[H+].[H+]>>*C(=O)N[C@@H](CO)[C@H](O)/C=C/CC/C=C/C=C/CCCCCCC.[Fe+3].[Fe+3].[H]O[H].[H]O[H]
Status: approved, chemically balanced.
Cross-references: MetaCyc RXN-16338; KEGG R11006

Enzymes curated in Swiss-Prot (1 proteins, 1 organisms):
- Thalassiosira pseudonana (Marine diatom) (Cyclotella nana): desA, Sphingolipid 10-desaturase (Q4G2T3; experimental; PMID:23510654)

Literature: PMID:23510654, PMID:15978045, PMID:19047747, PMID:12402089
